Curated chemical-gene interactions, Comparative Toxicogenomics Database (part 5 of 9)
Organism: Mus musculus

- [Dibutyl Phthalate co-treated with Diethylhexyl Phthalate co-treated with the compound] results in increased expression of HPGD mRNA (PMID 38995844)
- [Dibutyl Phthalate co-treated with Diethylhexyl Phthalate co-treated with the compound] results in increased expression of HPGD protein (PMID 38995844)
- [diethyl phthalate co-treated with Diethylhexyl Phthalate co-treated with diisononyl phthalate co-treated with Dibutyl Phthalate co-treated with diisobutyl phthalate co-treated with the compound] results in decreased expression of HSD17B11 mRNA (PMID 39150890)
- [diethyl phthalate co-treated with Diethylhexyl Phthalate co-treated with Dibutyl Phthalate co-treated with diisononyl phthalate co-treated with diisobutyl phthalate co-treated with the compound] results in decreased expression of HSD3B1 mRNA (PMID 28013214)
- [dimethyl phthalate co-treated with diethyl phthalate co-treated with Dibutyl Phthalate co-treated with the compound co-treated with Diethylhexyl Phthalate] results in increased expression of HSD3B1 mRNA (PMID 35739735)
- [diethyl phthalate co-treated with Diethylhexyl Phthalate co-treated with diisononyl phthalate co-treated with Dibutyl Phthalate co-treated with diisobutyl phthalate co-treated with the compound] affects the expression of HSDL2 mRNA (PMID 39150890)
- [bisphenol A co-treated with Diethylhexyl Phthalate co-treated with diethyl phthalate co-treated with diisononyl phthalate co-treated with di-n-octyl phthalate co-treated with Dibutyl Phthalate co-treated with the compound co-treated with diisodecyl phthalate] results in increased expression of HSP90B1 mRNA (PMID 37364641)
- [bisphenol A co-treated with Diethylhexyl Phthalate co-treated with diethyl phthalate co-treated with diisononyl phthalate co-treated with di-n-octyl phthalate co-treated with Dibutyl Phthalate co-treated with the compound co-treated with diisodecyl phthalate] results in increased expression of HSPA5 mRNA (PMID 37364641)
- [bisphenol A co-treated with Diethylhexyl Phthalate co-treated with diethyl phthalate co-treated with diisononyl phthalate co-treated with di-n-octyl phthalate co-treated with Dibutyl Phthalate co-treated with the compound co-treated with diisodecyl phthalate] results in increased expression of HSPA5 protein (PMID 37364641)
- [Diethylhexyl Phthalate co-treated with Dibutyl Phthalate co-treated with the compound co-treated with 4-nonylphenol co-treated with 4-tert-octylphenol] results in decreased expression of HSPA8 mRNA (PMID 30698749)
- [diethyl phthalate co-treated with Diethylhexyl Phthalate co-treated with diisononyl phthalate co-treated with Dibutyl Phthalate co-treated with diisobutyl phthalate co-treated with the compound] affects the expression of HSPB8 mRNA (PMID 39150890)
- [diethyl phthalate co-treated with Diethylhexyl Phthalate co-treated with diisononyl phthalate co-treated with Dibutyl Phthalate co-treated with diisobutyl phthalate co-treated with the compound] affects the expression of HSPD1 mRNA (PMID 39150890)
- [diethyl phthalate co-treated with Dibutyl Phthalate co-treated with the compound co-treated with diisodecyl phthalate co-treated with bis(2-propylheptyl)phthalate co-treated with bisphenol A co-treated with 3,5,6-trichloro-2-pyridinol co-treated with 3-phenoxybenzoic acid co-treated with Dichlorodiphenyl Dichloroethylene] affects the expression of HTR1A mRNA (PMID 32518293)
- [diethyl phthalate co-treated with Dibutyl Phthalate co-treated with the compound co-treated with diisodecyl phthalate co-treated with bis(2-propylheptyl)phthalate co-treated with bisphenol A co-treated with 3,5,6-trichloro-2-pyridinol co-treated with 3-phenoxybenzoic acid co-treated with Dichlorodiphenyl Dichloroethylene] results in increased expression of HTR2A mRNA (PMID 32518293)
- [diethyl phthalate co-treated with Diethylhexyl Phthalate co-treated with diisononyl phthalate co-treated with Dibutyl Phthalate co-treated with diisobutyl phthalate co-treated with the compound] affects the expression of HTRA1 mRNA (PMID 39150890)
- [diethyl phthalate co-treated with Diethylhexyl Phthalate co-treated with diisononyl phthalate co-treated with Dibutyl Phthalate co-treated with diisobutyl phthalate co-treated with the compound] affects the expression of IDH3A mRNA (PMID 39150890)
- [diethyl phthalate co-treated with Diethylhexyl Phthalate co-treated with diisononyl phthalate co-treated with Dibutyl Phthalate co-treated with diisobutyl phthalate co-treated with the compound] affects the expression of IDI1-PS1 mRNA (PMID 39150890)
- [diethyl phthalate co-treated with Diethylhexyl Phthalate co-treated with diisononyl phthalate co-treated with Dibutyl Phthalate co-treated with diisobutyl phthalate co-treated with the compound] affects the expression of IER2 mRNA (PMID 39150890)
- [diethyl phthalate co-treated with Diethylhexyl Phthalate co-treated with Dibutyl Phthalate co-treated with diisobutyl phthalate co-treated with diisononyl phthalate co-treated with the compound] affects the expression of and affects the secretion of IFNG protein (PMID 38954831)
- [diethyl phthalate co-treated with Diethylhexyl Phthalate co-treated with Dibutyl Phthalate co-treated with diisobutyl phthalate co-treated with diisononyl phthalate co-treated with the compound] results in decreased secretion of IGFBP2 protein (PMID 38954831)
- [diethyl phthalate co-treated with Diethylhexyl Phthalate co-treated with diisononyl phthalate co-treated with Dibutyl Phthalate co-treated with diisobutyl phthalate co-treated with the compound] affects the expression of IGFBP5 mRNA (PMID 39150890)
- [diethyl phthalate co-treated with Diethylhexyl Phthalate co-treated with Dibutyl Phthalate co-treated with diisobutyl phthalate co-treated with diisononyl phthalate co-treated with the compound] results in decreased secretion of IGFBP6 protein (PMID 38954831)
- [diethyl phthalate co-treated with Diethylhexyl Phthalate co-treated with diisononyl phthalate co-treated with Dibutyl Phthalate co-treated with diisobutyl phthalate co-treated with the compound] affects the expression of IGTP mRNA (PMID 39150890)
- [bisphenol A co-treated with Diethylhexyl Phthalate co-treated with Dibutyl Phthalate co-treated with the compound co-treated with diethyl phthalate co-treated with di-n-octyl phthalate co-treated with diisodecyl phthalate co-treated with diisononyl phthalate] results in decreased expression of IL10 mRNA (PMID 35739755)
- Azacitidine inhibits the reaction [[Ovalbumin co-treated with the compound] results in increased expression of IL13 protein] (PMID 28392331)
- [bisphenol A co-treated with Diethylhexyl Phthalate co-treated with Dibutyl Phthalate co-treated with the compound co-treated with diethyl phthalate co-treated with di-n-octyl phthalate co-treated with diisodecyl phthalate co-treated with diisononyl phthalate] results in decreased expression of IL13 mRNA (PMID 35739755)
- [diethyl phthalate co-treated with Diethylhexyl Phthalate co-treated with Dibutyl Phthalate co-treated with diisobutyl phthalate co-treated with diisononyl phthalate co-treated with the compound] affects the expression of and affects the secretion of IL13 protein (PMID 38954831)
- [Ovalbumin co-treated with the compound] results in increased expression of IL13 protein (PMID 28392331)
- [Ovalbumin results in increased susceptibility to the compound] which results in increased expression of IL13 protein (PMID 28392331)
- [diethyl phthalate co-treated with Dibutyl Phthalate co-treated with diisobutyl phthalate co-treated with Diethylhexyl Phthalate co-treated with the compound co-treated with diisononyl phthalate] results in increased expression of IL1B mRNA (PMID 37021957)
- Azacitidine inhibits the reaction [[Ovalbumin co-treated with the compound] results in increased expression of IL4 protein] (PMID 28392331)
- [bisphenol A co-treated with Diethylhexyl Phthalate co-treated with Dibutyl Phthalate co-treated with the compound co-treated with diethyl phthalate co-treated with di-n-octyl phthalate co-treated with diisodecyl phthalate co-treated with diisononyl phthalate] results in decreased expression of IL4 mRNA (PMID 35739755)
- [Ovalbumin co-treated with the compound] results in increased expression of IL4 protein (PMID 28392331)
- Azacitidine inhibits the reaction [[Ovalbumin co-treated with the compound] results in increased expression of IL5 protein] (PMID 28392331)
- [Ovalbumin co-treated with the compound] results in increased expression of IL5 protein (PMID 28392331)
- [Ovalbumin results in increased susceptibility to the compound] which results in increased expression of IL5 protein (PMID 28392331)
- [bisphenol A co-treated with Diethylhexyl Phthalate co-treated with Dibutyl Phthalate co-treated with the compound co-treated with diethyl phthalate co-treated with di-n-octyl phthalate co-treated with diisodecyl phthalate co-treated with diisononyl phthalate] results in increased expression of IL6 mRNA (PMID 35739755)
- [diethyl phthalate co-treated with Diethylhexyl Phthalate co-treated with diisononyl phthalate co-treated with Dibutyl Phthalate co-treated with diisobutyl phthalate co-treated with the compound] affects the expression of INPP5J mRNA (PMID 39150890)
- [1-Methyl-3-isobutylxanthine co-treated with the compound co-treated with INS protein] affects the abundance of diphosphoric acid analog (PMID 26820058)
- [1-Methyl-3-isobutylxanthine co-treated with the compound co-treated with INS protein] results in increased abundance of carbamic acid analog (PMID 26820058)
- [1-Methyl-3-isobutylxanthine co-treated with the compound co-treated with INS protein] results in increased abundance of Cholesterol analog (PMID 26820058)
- [1-Methyl-3-isobutylxanthine co-treated with the compound co-treated with INS protein] results in increased abundance of Cystathionine analog (PMID 26820058)
- [1-Methyl-3-isobutylxanthine co-treated with the compound co-treated with INS protein] results in increased abundance of Desmosterol analog (PMID 26820058)
- [1-Methyl-3-isobutylxanthine co-treated with the compound co-treated with INS protein] results in increased abundance of ethylamine analog (PMID 26820058)
- [1-Methyl-3-isobutylxanthine co-treated with the compound co-treated with INS protein] results in increased abundance of Glycine analog (PMID 26820058)
- [1-Methyl-3-isobutylxanthine co-treated with the compound co-treated with INS protein] results in increased abundance of Inositol analog (PMID 26820058)
- [1-Methyl-3-isobutylxanthine co-treated with the compound co-treated with INS protein] results in increased abundance of methylphosphate analog (PMID 26820058)
- [1-Methyl-3-isobutylxanthine co-treated with the compound co-treated with INS protein] results in increased abundance of monoethyl phosphate analog (PMID 26820058)
- [1-Methyl-3-isobutylxanthine co-treated with the compound co-treated with INS protein] results in increased abundance of n-butylamine analog (PMID 26820058)
- [1-Methyl-3-isobutylxanthine co-treated with the compound co-treated with INS protein] results in increased abundance of Palmitic Acid analog (PMID 26820058)
- [1-Methyl-3-isobutylxanthine co-treated with the compound co-treated with INS protein] results in increased abundance of phosphoric acid analog (PMID 26820058)
- [1-Methyl-3-isobutylxanthine co-treated with the compound co-treated with INS protein] results in increased abundance of Pyrrolidonecarboxylic Acid analog (PMID 26820058)
- [1-Methyl-3-isobutylxanthine co-treated with the compound co-treated with INS protein] results in increased abundance of sebacic acid analog (PMID 26820058)
- [1-Methyl-3-isobutylxanthine co-treated with the compound co-treated with INS protein] results in increased abundance of stearic acid analog (PMID 26820058)
- [1-Methyl-3-isobutylxanthine co-treated with the compound co-treated with INS protein] results in increased abundance of undecane analog (PMID 26820058)
- [1-Methyl-3-isobutylxanthine co-treated with the compound co-treated with INS protein] results in increased expression of LPL mRNA (PMID 26820058)
- [1-Methyl-3-isobutylxanthine co-treated with the compound co-treated with INS protein] results in increased expression of PLIN1 protein (PMID 26820058)
- [1-Methyl-3-isobutylxanthine co-treated with the compound co-treated with INS protein] results in increased expression of PPARG mRNA (PMID 26820058)
- [1-Methyl-3-isobutylxanthine co-treated with the compound co-treated with INS protein] results in increased expression of PPARG protein (PMID 26820058)
- the compound promotes the reaction [[INS protein co-treated with Dexamethasone co-treated with 1-Methyl-3-isobutylxanthine] results in increased abundance of Triglycerides] (PMID 28595985)
- the compound promotes the reaction [[INS protein co-treated with Dexamethasone co-treated with 1-Methyl-3-isobutylxanthine] results in increased expression of PPARG mRNA] (PMID 28595985)
- the compound promotes the reaction [[INS protein co-treated with Dexamethasone co-treated with 1-Methyl-3-isobutylxanthine] results in increased expression of TNF mRNA] (PMID 28595985)
- Curcumin inhibits the reaction [the compound promotes the reaction [[INS protein co-treated with Dexamethasone co-treated with 1-Methyl-3-isobutylxanthine] results in increased abundance of Triglycerides]] (PMID 28595985)
- Curcumin inhibits the reaction [the compound promotes the reaction [[INS protein co-treated with Dexamethasone co-treated with 1-Methyl-3-isobutylxanthine] results in increased expression of PPARG mRNA]] (PMID 28595985)
- Curcumin inhibits the reaction [the compound promotes the reaction [[INS protein co-treated with Dexamethasone co-treated with 1-Methyl-3-isobutylxanthine] results in increased expression of TNF mRNA]] (PMID 28595985)
- [Dibutyl Phthalate co-treated with Diethylhexyl Phthalate co-treated with the compound] affects the expression of INTS13 protein (PMID 38995844)
- [diethyl phthalate co-treated with Diethylhexyl Phthalate co-treated with diisononyl phthalate co-treated with Dibutyl Phthalate co-treated with diisobutyl phthalate co-treated with the compound] affects the expression of IRF2BP2 mRNA (PMID 39150890)
- [diethyl phthalate co-treated with Diethylhexyl Phthalate co-treated with diisononyl phthalate co-treated with Dibutyl Phthalate co-treated with diisobutyl phthalate co-treated with the compound] affects the expression of IRGM1 mRNA (PMID 39150890)
- [diethyl phthalate co-treated with Diethylhexyl Phthalate co-treated with diisononyl phthalate co-treated with Dibutyl Phthalate co-treated with diisobutyl phthalate co-treated with the compound] affects the expression of IRGM2 mRNA (PMID 39150890)
- [diethyl phthalate co-treated with Diethylhexyl Phthalate co-treated with diisononyl phthalate co-treated with Dibutyl Phthalate co-treated with diisobutyl phthalate co-treated with the compound] affects the expression of IRGQ mRNA (PMID 39150890)
- [diethyl phthalate co-treated with Diethylhexyl Phthalate co-treated with diisononyl phthalate co-treated with Dibutyl Phthalate co-treated with diisobutyl phthalate co-treated with the compound] affects the expression of ISG15 mRNA (PMID 39150890)
- [diethyl phthalate co-treated with Diethylhexyl Phthalate co-treated with diisononyl phthalate co-treated with Dibutyl Phthalate co-treated with diisobutyl phthalate co-treated with the compound] affects the expression of ITGA11 mRNA (PMID 39150890)
- [diethyl phthalate co-treated with Diethylhexyl Phthalate co-treated with diisononyl phthalate co-treated with Dibutyl Phthalate co-treated with diisobutyl phthalate co-treated with the compound] affects the expression of ITGA2 mRNA (PMID 39150890)
- [diethyl phthalate co-treated with Diethylhexyl Phthalate co-treated with diisononyl phthalate co-treated with Dibutyl Phthalate co-treated with diisobutyl phthalate co-treated with the compound] affects the expression of ITGA7 mRNA (PMID 39150890)
- [diethyl phthalate co-treated with Diethylhexyl Phthalate co-treated with diisononyl phthalate co-treated with Dibutyl Phthalate co-treated with diisobutyl phthalate co-treated with the compound] affects the expression of ITGB3 mRNA (PMID 39150890)
- [diethyl phthalate co-treated with Diethylhexyl Phthalate co-treated with diisononyl phthalate co-treated with Dibutyl Phthalate co-treated with diisobutyl phthalate co-treated with the compound] affects the expression of ITIH5 mRNA (PMID 39150890)
- [diethyl phthalate co-treated with Diethylhexyl Phthalate co-treated with diisononyl phthalate co-treated with Dibutyl Phthalate co-treated with diisobutyl phthalate co-treated with the compound] affects the expression of ITPRIP mRNA (PMID 39150890)
- [Diethylhexyl Phthalate co-treated with Dibutyl Phthalate co-treated with the compound co-treated with 4-nonylphenol co-treated with 4-tert-octylphenol] results in increased expression of IVD mRNA (PMID 30698749)
- [diethyl phthalate co-treated with Diethylhexyl Phthalate co-treated with diisononyl phthalate co-treated with Dibutyl Phthalate co-treated with diisobutyl phthalate co-treated with the compound] affects the expression of JAG1 mRNA (PMID 39150890)
- [diethyl phthalate co-treated with Diethylhexyl Phthalate co-treated with diisononyl phthalate co-treated with Dibutyl Phthalate co-treated with diisobutyl phthalate co-treated with the compound] affects the expression of JUNB mRNA (PMID 39150890)
- [diethyl phthalate co-treated with Diethylhexyl Phthalate co-treated with diisononyl phthalate co-treated with Dibutyl Phthalate co-treated with diisobutyl phthalate co-treated with the compound] affects the expression of KANK4 mRNA (PMID 39150890)
- [diethyl phthalate co-treated with Diethylhexyl Phthalate co-treated with diisononyl phthalate co-treated with Dibutyl Phthalate co-treated with diisobutyl phthalate co-treated with the compound] affects the expression of KBTBD11 mRNA (PMID 39150890)
- [diethyl phthalate co-treated with Diethylhexyl Phthalate co-treated with diisononyl phthalate co-treated with Dibutyl Phthalate co-treated with diisobutyl phthalate co-treated with the compound] affects the expression of KCTD10 mRNA (PMID 39150890)
- [diethyl phthalate co-treated with Diethylhexyl Phthalate co-treated with diisononyl phthalate co-treated with Dibutyl Phthalate co-treated with diisobutyl phthalate co-treated with the compound] affects the expression of KCTD11 mRNA (PMID 39150890)
- [diethyl phthalate co-treated with Diethylhexyl Phthalate co-treated with diisononyl phthalate co-treated with Dibutyl Phthalate co-treated with diisobutyl phthalate co-treated with the compound] affects the expression of KDELR3 mRNA (PMID 39150890)
- [diethyl phthalate co-treated with Diethylhexyl Phthalate co-treated with diisononyl phthalate co-treated with Dibutyl Phthalate co-treated with diisobutyl phthalate co-treated with the compound] affects the expression of KIF5C mRNA (PMID 39150890)
- [diethyl phthalate co-treated with Diethylhexyl Phthalate co-treated with diisononyl phthalate co-treated with Dibutyl Phthalate co-treated with diisobutyl phthalate co-treated with the compound] affects the expression of KLF11 mRNA (PMID 39150890)
- [diethyl phthalate co-treated with Diethylhexyl Phthalate co-treated with diisononyl phthalate co-treated with Dibutyl Phthalate co-treated with diisobutyl phthalate co-treated with the compound] affects the expression of KMT5A mRNA (PMID 39150890)
- [diethyl phthalate co-treated with Diethylhexyl Phthalate co-treated with diisononyl phthalate co-treated with Dibutyl Phthalate co-treated with diisobutyl phthalate co-treated with the compound] affects the expression of KRT18 mRNA (PMID 39150890)
- [diethyl phthalate co-treated with Diethylhexyl Phthalate co-treated with diisononyl phthalate co-treated with Dibutyl Phthalate co-treated with diisobutyl phthalate co-treated with the compound] affects the expression of LAPTM5 mRNA (PMID 39150890)
- [diethyl phthalate co-treated with Diethylhexyl Phthalate co-treated with diisononyl phthalate co-treated with Dibutyl Phthalate co-treated with diisobutyl phthalate co-treated with the compound] affects the expression of LATS2 mRNA (PMID 39150890)
- [diethyl phthalate co-treated with Diethylhexyl Phthalate co-treated with Dibutyl Phthalate co-treated with diisobutyl phthalate co-treated with diisononyl phthalate co-treated with the compound] results in decreased secretion of LCN2 protein (PMID 38954831)
- [bisphenol A co-treated with Diethylhexyl Phthalate co-treated with Dibutyl Phthalate co-treated with the compound co-treated with diethyl phthalate co-treated with di-n-octyl phthalate co-treated with diisodecyl phthalate co-treated with diisononyl phthalate] results in increased expression of LDLR mRNA (PMID 35739755)
- [diethyl phthalate co-treated with Diethylhexyl Phthalate co-treated with Dibutyl Phthalate co-treated with diisobutyl phthalate co-treated with diisononyl phthalate co-treated with the compound] results in decreased secretion of LEP protein (PMID 38954831)
- [diethyl phthalate co-treated with Diethylhexyl Phthalate co-treated with diisononyl phthalate co-treated with Dibutyl Phthalate co-treated with diisobutyl phthalate co-treated with the compound] affects the expression of LGR4 mRNA (PMID 39150890)
- [diethyl phthalate co-treated with Diethylhexyl Phthalate co-treated with diisononyl phthalate co-treated with Dibutyl Phthalate co-treated with diisobutyl phthalate co-treated with the compound] affects the expression of LGR6 mRNA (PMID 39150890)
- [bisphenol A co-treated with Diethylhexyl Phthalate co-treated with diethyl phthalate co-treated with diisononyl phthalate co-treated with di-n-octyl phthalate co-treated with Dibutyl Phthalate co-treated with the compound co-treated with diisodecyl phthalate] results in increased secretion of LHB protein (PMID 37364641)
- [diethyl phthalate co-treated with Dibutyl Phthalate co-treated with Diethylhexyl Phthalate co-treated with the compound co-treated with diisobutyl phthalate co-treated with diisononyl phthalate] results in decreased secretion of LHB protein (PMID 37839492)
- [diethyl phthalate co-treated with Diethylhexyl Phthalate co-treated with diisononyl phthalate co-treated with Dibutyl Phthalate co-treated with diisobutyl phthalate co-treated with the compound] affects the expression of LIPE mRNA (PMID 39150890)
- [diethyl phthalate co-treated with Diethylhexyl Phthalate co-treated with diisononyl phthalate co-treated with Dibutyl Phthalate co-treated with diisobutyl phthalate co-treated with the compound] affects the expression of LPCAT1 mRNA (PMID 39150890)
- [diethyl phthalate co-treated with Diethylhexyl Phthalate co-treated with diisononyl phthalate co-treated with Dibutyl Phthalate co-treated with diisobutyl phthalate co-treated with the compound] affects the expression of LPIN1 mRNA (PMID 39150890)
- [diethyl phthalate co-treated with Diethylhexyl Phthalate co-treated with Dibutyl Phthalate co-treated with diisononyl phthalate co-treated with diisobutyl phthalate co-treated with the compound] results in increased expression of LPL mRNA (PMID 30768133)
- [diethyl phthalate co-treated with Diethylhexyl Phthalate co-treated with diisononyl phthalate co-treated with Dibutyl Phthalate co-treated with diisobutyl phthalate co-treated with the compound] affects the expression of LPL mRNA (PMID 39150890)
- [diethyl phthalate co-treated with Diethylhexyl Phthalate co-treated with diisononyl phthalate co-treated with Dibutyl Phthalate co-treated with diisobutyl phthalate co-treated with the compound] affects the expression of LRATD1 mRNA (PMID 39150890)
- [diethyl phthalate co-treated with Diethylhexyl Phthalate co-treated with diisononyl phthalate co-treated with Dibutyl Phthalate co-treated with diisobutyl phthalate co-treated with the compound] affects the expression of LRG1 mRNA (PMID 39150890)
- [diethyl phthalate co-treated with Diethylhexyl Phthalate co-treated with diisononyl phthalate co-treated with Dibutyl Phthalate co-treated with diisobutyl phthalate co-treated with the compound] affects the expression of LRTM2 mRNA (PMID 39150890)
- [bisphenol A co-treated with Diethylhexyl Phthalate co-treated with Dibutyl Phthalate co-treated with the compound co-treated with diethyl phthalate co-treated with di-n-octyl phthalate co-treated with diisodecyl phthalate co-treated with diisononyl phthalate] results in increased expression of LSS mRNA (PMID 35739755)
- [diethyl phthalate co-treated with Diethylhexyl Phthalate co-treated with diisononyl phthalate co-treated with Dibutyl Phthalate co-treated with diisobutyl phthalate co-treated with the compound] affects the expression of MAFK mRNA (PMID 39150890)
- [diethyl phthalate co-treated with Diethylhexyl Phthalate co-treated with diisononyl phthalate co-treated with Dibutyl Phthalate co-treated with diisobutyl phthalate co-treated with the compound] affects the expression of MAGEE1 mRNA (PMID 39150890)
- [diethyl phthalate co-treated with Diethylhexyl Phthalate co-treated with diisononyl phthalate co-treated with Dibutyl Phthalate co-treated with diisobutyl phthalate co-treated with the compound] affects the expression of MAP2 mRNA (PMID 39150890)
- [bisphenol A co-treated with Diethylhexyl Phthalate co-treated with Dibutyl Phthalate co-treated with the compound co-treated with diethyl phthalate co-treated with di-n-octyl phthalate co-treated with diisodecyl phthalate co-treated with diisononyl phthalate] results in increased expression of MAPK1 protein (PMID 35739755)
- [bisphenol A co-treated with Diethylhexyl Phthalate co-treated with diethyl phthalate co-treated with diisononyl phthalate co-treated with di-n-octyl phthalate co-treated with Dibutyl Phthalate co-treated with the compound co-treated with diisodecyl phthalate] results in increased phosphorylation of MAPK1 protein (PMID 37364641)
- [bisphenol A co-treated with Diethylhexyl Phthalate co-treated with diethyl phthalate co-treated with diisononyl phthalate co-treated with di-n-octyl phthalate co-treated with Dibutyl Phthalate co-treated with the compound co-treated with diisodecyl phthalate] results in increased expression of MAPK14 protein (PMID 37364641)
- [bisphenol A co-treated with Diethylhexyl Phthalate co-treated with Dibutyl Phthalate co-treated with the compound co-treated with diethyl phthalate co-treated with di-n-octyl phthalate co-treated with diisodecyl phthalate co-treated with diisononyl phthalate] results in increased expression of MAPK3 protein (PMID 35739755)
- [bisphenol A co-treated with Diethylhexyl Phthalate co-treated with diethyl phthalate co-treated with diisononyl phthalate co-treated with di-n-octyl phthalate co-treated with Dibutyl Phthalate co-treated with the compound co-treated with diisodecyl phthalate] results in increased phosphorylation of MAPK3 protein (PMID 37364641)
- [diethyl phthalate co-treated with Diethylhexyl Phthalate co-treated with diisononyl phthalate co-treated with Dibutyl Phthalate co-treated with diisobutyl phthalate co-treated with the compound] affects the expression of MAPRE3 mRNA (PMID 39150890)
- [Dibutyl Phthalate co-treated with Diethylhexyl Phthalate co-treated with the compound] affects the expression of MARK4 protein (PMID 38995844)
- [diethyl phthalate co-treated with Diethylhexyl Phthalate co-treated with diisononyl phthalate co-treated with Dibutyl Phthalate co-treated with diisobutyl phthalate co-treated with the compound] affects the expression of MBOAT1 mRNA (PMID 39150890)
- [diethyl phthalate co-treated with Diethylhexyl Phthalate co-treated with diisononyl phthalate co-treated with Dibutyl Phthalate co-treated with diisobutyl phthalate co-treated with the compound] affects the expression of MBOAT7 mRNA (PMID 39150890)
- [diethyl phthalate co-treated with Dibutyl Phthalate co-treated with the compound co-treated with diisodecyl phthalate co-treated with bis(2-propylheptyl)phthalate co-treated with bisphenol A co-treated with 3,5,6-trichloro-2-pyridinol co-treated with 3-phenoxybenzoic acid co-treated with Dichlorodiphenyl Dichloroethylene] results in decreased expression of MC2R mRNA (PMID 32518293)
- [diethyl phthalate co-treated with Diethylhexyl Phthalate co-treated with diisononyl phthalate co-treated with Dibutyl Phthalate co-treated with diisobutyl phthalate co-treated with the compound] affects the expression of MCCC1 mRNA (PMID 39150890)
- [diethyl phthalate co-treated with Diethylhexyl Phthalate co-treated with diisononyl phthalate co-treated with Dibutyl Phthalate co-treated with diisobutyl phthalate co-treated with the compound] affects the expression of ME3 mRNA (PMID 39150890)
- [diethyl phthalate co-treated with Diethylhexyl Phthalate co-treated with diisononyl phthalate co-treated with Dibutyl Phthalate co-treated with diisobutyl phthalate co-treated with the compound] affects the expression of MEX3B mRNA (PMID 39150890)
- [diethyl phthalate co-treated with Diethylhexyl Phthalate co-treated with diisononyl phthalate co-treated with Dibutyl Phthalate co-treated with diisobutyl phthalate co-treated with the compound] affects the expression of MFSD4A mRNA (PMID 39150890)
- [diethyl phthalate co-treated with Diethylhexyl Phthalate co-treated with diisononyl phthalate co-treated with Dibutyl Phthalate co-treated with diisobutyl phthalate co-treated with the compound] results in increased expression of MGLL mRNA (PMID 39150890)
- [diethyl phthalate co-treated with Diethylhexyl Phthalate co-treated with diisononyl phthalate co-treated with Dibutyl Phthalate co-treated with diisobutyl phthalate co-treated with the compound] affects the expression of MGST1 mRNA (PMID 39150890)

Compound: butylbenzyl phthalate (MeSH C027561)
